Regulated operon: ywmE
Organism: Bacillus subtilis 168
Source: DBTBS 4.1

Genes
Genes Synonyms Direction Genome position Function COG ID
ywmE
- 3774400..3774561

 

Operon evidence: ND
Reference:

Promoters

Binding factor Regulation Location Absolute position Binding seq.(cis-element) Experimental evidence
SigB Promoter -48:+6 3774568..3774621 TTTTTTATTGGTTTAAAAACAGTTTGGGCGGGAATGATACCCTAAAAAGGGGTT Price CW, et al. (2001): RACE-PCR DB

Terminator

Terminator sequence Absolute position Position from stop codon Free energy [kcal/mol] Downstream of
GTAAAAGCCCTTTATATAGAGGGCTCTTTTTGTGTCTCAGA
     >>>>>>>>    <<<<<<<<
3774236..3774255
145..164
-12.8
ywmE
